Protein: Rasgrp2 (RAS, guanyl releasing protein 2)
Species: Mus musculus
Database: PhosphoSitePlus regulatory sites
Protein type: GEF; GEF, Ras
UniProt: Q9QUG9

Modified sites with a known effect (4):
- S116 phosphorylation: QEGNRRHsSLIDIES | function: activity, induced; molecular association, regulation | protein binding: 14-3-3 beta (induced) | PMID 26804993
- S117 phosphorylation: EGNRRHSsLIDIESV | function: activity, induced; molecular association, regulation | protein binding: 14-3-3 beta (induced) | PMID 26804993
- S554 phosphorylation: ECRRRAQsVSLEGSA | function: activity, induced; molecular association, regulation | protein binding: 14-3-3 beta (induced) | PMID 26804993
- S586 phosphorylation: PRPGRRSsRPPEIRE | function: activity, induced; molecular association, regulation | protein binding: 14-3-3 beta (induced) | PMID 26804993
